A KEGG ortholog group

Name of this ortholog: secretion-regulating guanine nucleotide exchange factor
KEGG ortholog K15421
Symbol: SERGEF

[Genes in model organisms]
- Homo sapiens (human): SERGEF
- Drosophila melanogaster (fruit fly): CG7420
